MNXR182962: m7G5'ppp5'N m7GMP phosphohydrolase

Reaction: N(7)-methyl-GMP + Polynucleotide 5'-diphosphate = 7-Methylguanosine 5'-triphospho-5'-polynucleotide + H2O
Not balanced or not checked.
Compounds:
- N(7)-methyl-GMP (MNXM1314; chebi:58285), C11H15N5O8P, charge -1, SMILES C[N+]1=CN([C@@H]2O[C@H](COP(=O)([O-])[O-])[C@@H](O)[C@H]2O)C2=C1C(=O)NC(N)=N2
- Polynucleotide 5'-diphosphate (MNXM95610; chebi:80652), C15H27O22P4*3, charge 0, SMILES [*][C@@H]1O[C@H](COP(=O)(O)O[C@H]2[C@@H](O)[C@H]([*])O[C@@H]2COP(=O)(O)O[C@H]2[C@@H](O)[C@H]([*])O[C@@H]2COP(=O)(O)OP(=O)(O)O)[C@@H](O)[C@H]1O
- 7-Methylguanosine 5'-triphospho-5'-polynucleotide (MNXM166685; seedM:cpd12593)
- H2O (WATER; mnx:WATER), H2O, charge 0, SMILES [H]O[H]

The same reaction in each source database:
- ModelSEED rxn39459 (m7G5'ppp5'N m7GMP phosphohydrolase): H2O + 7-Methylguanosine 5'-triphospho-5'-polynucleotide = H+ + 7-Methylguanosine 5'-phosphate + Polynucleotide 5'-diphosphate
